Source: MetaCyc pathway diagram

Processes:
1. an acetoacetyl-[acp] + NADPH + H+ => NADP+ + a (3R)-3-hydroxybutanoyl-[acp]
   catalysed by: 3-oxoacyl-[acyl-carrier-protein] reductase, chloroplastic; fatty acid synthase; fatty acid synthase, α subunit; Fas; YKL055C
2. a (3R)-3-hydroxybutanoyl-[acp] => H2O + a (2E)-but-2-enoyl-[acp]
   catalysed by: FabZ; fatty acid synthase; Fas; YHR067W [mitochondrion]; fatty acid synthase, β subunit
3. NADPH + H+ + a (2E)-but-2-enoyl-[acp] => NADP+ + a butanoyl-[acp]
   catalysed by: fatty acid synthase, β subunit; fatty acid synthase; YBR026C
4. malonyl-CoA + a butanoyl-[acp] + H+ => coenzyme A + a 3-oxohexanoyl-[acp] + CO2
   catalysed by: fatty acid synthase; fatty acid synthase, α subunit
5. a 3-oxohexanoyl-[acp] + NADPH + H+ => NADP+ + a (3R)-3-hydroxyhexanoyl-[acp]
   catalysed by: 3-oxoacyl-[acyl-carrier-protein] reductase, chloroplastic; Fas
6. a (3R)-3-hydroxyhexanoyl-[acp] => a (2E)-hex-2-enoyl-[acp] + H2O
   catalysed by: fatty acid synthase; fatty acid synthase, β subunit; FabZ; 3-hydroxyacyl-[acp] dehydrase; Fas
7. H+ + a (2E)-hex-2-enoyl-[acp] + NADPH => a hexanoyl-[acp] + NADP+
   catalysed by: fatty acid synthase
8. malonyl-CoA + H+ + a hexanoyl-[acp] => coenzyme A + a 3-oxooctanoyl-[acp] + CO2
   catalysed by: fatty acid synthase, α subunit; fatty acid synthase
9. a 3-oxooctanoyl-[acp] + NADPH + H+ => NADP+ + a (3R)-3-hydroxyoctanoyl-[acp]
   catalysed by: 3-oxoacyl-[acyl-carrier-protein] reductase, chloroplastic; Fas
10. a (3R)-3-hydroxyoctanoyl-[acp] => H2O + a (2E)-oct-2-enoyl-[acp]
   catalysed by: 3-hydroxyacyl-[acp] dehydrase; FabZ; fatty acid synthase, β subunit; Fas; fatty acid synthase
11. H+ + NADPH + a (2E)-oct-2-enoyl-[acp] => NADP+ + an octanoyl-[acp]
   catalysed by: fatty acid synthase
12. malonyl-CoA + an octanoyl-[acp] + H+ => a 3-oxodecanoyl-[acp] + CO2 + coenzyme A
   catalysed by: fatty acid synthase, α subunit; fatty acid synthase
13. NADPH + a 3-oxodecanoyl-[acp] + H+ => NADP+ + a (3R)-3-hydroxydecanoyl-[acp]
   catalysed by: Fas; 3-oxoacyl-[acyl-carrier-protein] reductase, chloroplastic
14. a (3R)-3-hydroxydecanoyl-[acp] => a (2E)-dec-2-enoyl-[acp] + H2O
   catalysed by: fatty acid synthase, β subunit; FabA; FabN; Fas; fatty acid synthase; 3-hydroxyacyl-[acp] dehydrase; FabZ
15. H+ + a (2E)-dec-2-enoyl-[acp] + NADPH => a decanoyl-[acp] + NADP+
   catalysed by: fatty acid synthase
16. a decanoyl-[acp] + malonyl-CoA + H+ => CO2 + a 3-oxododecanoyl-[acp] + coenzyme A
   catalysed by: fatty acid synthase, α subunit; fatty acid synthase
17. H+ + a 3-oxododecanoyl-[acp] + NADPH => NADP+ + a (3R)-3-hydroxydodecanoyl-[acp]
   catalysed by: 3-oxoacyl-[acyl-carrier-protein] reductase, chloroplastic; Fas
18. a (3R)-3-hydroxydodecanoyl-[acp] => a (2E)-dodec-2-enoyl-[acp] + H2O
   catalysed by: FabQ; 3-hydroxyacyl-[acp] dehydrase; fatty acid synthase, β subunit; Fas; fatty acid synthase; FabZ
19. a (2E)-dodec-2-enoyl-[acp] + H+ + NADPH => a dodecanoyl-[acp] + NADP+
   catalysed by: fatty acid synthase
20. H+ + a dodecanoyl-[acp] + malonyl-CoA => a 3-oxotetradecanoyl-[acp] + CO2 + coenzyme A
   catalysed by: fatty acid synthase, α subunit; fatty acid synthase
21. a 3-oxotetradecanoyl-[acp] + H+ + NADPH => a (3R)-3-hydroxytetradecanoyl-[acp] + NADP+
   catalysed by: 3-oxoacyl-[acyl-carrier-protein] reductase, chloroplastic; Fas
22. a (3R)-3-hydroxytetradecanoyl-[acp] => H2O + a (2E)-tetradec-2-enoyl-[acp]
   catalysed by: Fas; FabZ; fatty acid synthase; fatty acid synthase, β subunit; 3-hydroxyacyl-[acp] dehydrase
23. NADPH + H+ + a (2E)-tetradec-2-enoyl-[acp] => a myristoyl-[acp] + NADP+
   catalysed by: fatty acid synthase
24. H+ + malonyl-CoA + a myristoyl-[acp] => a 3-oxohexadecanoyl-[acp] + CO2 + coenzyme A
   catalysed by: fatty acid synthase, α subunit; fatty acid synthase
25. H+ + a 3-oxohexadecanoyl-[acp] + NADPH => NADP+ + a (3R)-3-hydroxyhexadecanoyl-[acp]
   catalysed by: Fas; 3-oxoacyl-[acyl-carrier-protein] reductase, chloroplastic
26. a (3R)-3-hydroxyhexadecanoyl-[acp] => H2O + a (2E)-hexadec-2-enoyl-[acp]
   catalysed by: fatty acid synthase, β subunit; fatty acid synthase; FabZ; Fas
27. H+ + a (2E)-hexadec-2-enoyl-[acp] + NADPH => NADP+ + a palmitoyl-[acp]
   catalysed by: fatty acid synthase
28. a palmitoyl-[acp] + H2O => acyl-carrier protein + palmitate + H+
   catalysed by: fatty acid synthase
29. H+ + palmitate + coenzyme A => palmitoyl-CoA + H2O
   catalysed by: ZAP128 [mitochondrial matrix]; AT1G68890 [chloroplast]; acyl-CoA thioesterase 1, cytosolic; lauroyl-CoA thioesterase [multifunctional]; acyl-CoA thioesterase 4, proxisomal [peroxisome]
30. coenzyme A + a palmitoyl-[acp] => acyl-carrier protein + palmitoyl-CoA
   catalysed by: fatty acid synthase, β subunit
31. H2O + a dodecanoyl-[acp] => laurate + acyl-carrier protein + H+

Pathway name: palmitate biosynthesis I (type I fatty acid synthase)

Identifier: PWY-5994
